Sbno2: innate immunity interactions
Curated in InnateDB. Organism: Mus musculus.

Stat4 interacts with Sbno2 (transcriptional regulation; Sbno2 dna). chromatin immunoprecipitation array, CD4-positive helper T cell, PMID 19710469